Data on one enzyme class from the literature (BRENDA)

Natural substrates and products:
- ATP + L-2,3-diaminopropanoate + citrate -> AMP + diphosphate + 2-[(L-alanin-3-ylcarbamoyl)methyl]-2-hydroxybutanedioate; Staphylococcus aureus, Staphylococcus aureus NCTC 8325 [Cheung 2009]

Substrates and products:
- ATP + 1,2-diaminoethane + citrate -> AMP + diphosphate + 2-[2-[(2-aminoethyl)amino]-2-oxoethyl]-2-hydroxybutandioate; Staphylococcus aureus, Staphylococcus aureus NCTC 8325 [Cheung 2009]

Inhibitors (-):
- baulamycin A; Staphylococcus aureus [Tripathi 2014]
- baulamycin B; Staphylococcus aureus [Tripathi 2014]

KM:
- 0.99 mM for citrate (pH 7.4, temperature not specified in the publication); Staphylococcus aureus [Cheung 2009]
- for citrate (Michaelis-Menten kinetics are observed at substrate concentrations as high as 30 mM citrate, pH 7.4, temperature not specified in the publication); Staphylococcus aureus [Cheung 2009]

kcat:
- 0.268 s-1 for citrate (pH 7.4, temperature not specified in the publication); Staphylococcus aureus [Cheung 2009]

Function:
- physiological function (enzyme is involved in biosynthesis of staphyloferrin B, which is required when cells are starved for iron. Mutation of the SbnE gene eliminates the ability to produce staphyloferrin B under iron-limited growth conditions. SbnE mutants display a drastic growth deficiency, compared to the wild-type, in iron-restricted growth medium, whereas no such deficiency is observed during growth in iron-repleted medium. The SbnE mutant is compromised in a murine kidney abscess model of Staphylococcus aureus infection); Staphylococcus aureus [Dale 2004]
- physiological function (enzyme is involved in biosynthesis of staphyloferrin B. The SbnCEF synthetases and decarboxylase SbnH are necessary and sufficient to produce staphyloferrin B in vitro. SbnE initiates staphyloferrin B synthesis); Staphylococcus aureus [Cheung 2009]

Subunits:
- dimer (and monomer, 2 * 66000, calculated from sequence); Staphylococcus aureus [Cheung 2009]
- monomer (and dimer, 1 * 66000, calculated from sequence); Staphylococcus aureus [Cheung 2009]

Molecular weight:
- enzyme exists as monomer and dimer, gel filtration; Staphylococcus aureus [Cheung 2009]

pI:
- 5.5 (calculated from sequence); Staphylococcus aureus [Cheung 2009]

Application:
- synthesis (the SbnCEF synthetases and decarboxylase SbnH are necessary and sufficient to produce staphyloferrin B in vitro in reactions containing component substrates L-2,3-diaminopropionic acid, citric acid and 2-oxoglutaric acid); Staphylococcus aureus [Cheung 2009]

Enzyme: EC 6.3.2.54: L-2,3-diaminopropanoate-citrate ligase.
MetaCyc pathways: staphyloferrin B biosynthesis
Protein:
- Staphylococcus aureus [Tripathi 2014]
- sbnE (Q2G1M9); Staphylococcus aureus, Staphylococcus aureus NCTC 8325 [Dale 2004, Cheung 2009]
Names used:
- sbnE; Staphylococcus aureus [Dale 2004, Tripathi 2014]

References:
[Dale 2004] Dale, S.E.; Doherty-Kirby, A.; Lajoie, G.; Heinrichs, D.E. Role of siderophore biosynthesis in virulence of Staphylococcus aureus identification and characterization of genes involved in production of a siderophore (2004), Infect. Immun., 72, 29-37 .
[Tripathi 2014] Tripathi, A.; Schofield, M.M.; Chlipala, G.E.; Schultz, P.J.; Yim, I.; Newmister, S.A.; Nusca, T.D.; Scaglione, J.B.; Hanna, P.C.; Tamayo-Castillo, G.; Sherman, D.H. Baulamycins A and B, broad-spectrum antibiotics identified as inhibitors of siderophore biosynthesis in Staphylococcus aureus and Bacillus anthracis (2014), J. Am. Chem. Soc., 136, 1579-1586 .
[Cheung 2009] Cheung, J.; Beasley, F.C.; Liu, S.; Lajoie, G.A.; Heinrichs, D.E. Molecular characterization of staphyloferrin B biosynthesis in Staphylococcus aureus (2009), Mol. Microbiol., 74, 594-608 .